TSC1-TSC2 complex
Organism: Homo sapiens
Complex Portal accession: CPX-6142
Also called: TSC-TBC complex; Tuberous sclerosis complex; Rhebulator complex; TSC complex
Assembly: Heteropentamer

Acts as a GTPase-activating protein (GAP) for the small GTPase RHEB (Q15382) thus negatively regulating mTORC1 signaling. TSC1 and TSC2 are the tumor suppressor genes.

Properties: Forms an arch-shaped, asymmetric complex with two interweaved TSC1 coiled-coil and one TBC1D7 molecules that spans over the tail-to-tail TSC2 dimer. The two TSC2 GAP domains are symmetrically cradled within the core module formed by TSC2 dimerization domain and central coiled-coil of TSC1.

Gene Ontology: TSC1-TSC2 complex (GO:0033596); negative regulation of TOR signaling (GO:0032007); GTPase activator activity (GO:0005096)

Components:
- TSC2 (Tuberin, UniProt P49815), 2 copies
- TSC1 (Hamartin, UniProt Q92574), 2 copies
- TBC1D7 (TBC1 domain family member 7, UniProt Q9P0N9), 1 copy

Disease: Cancer [MONDO:0004992]: A tumor composed of atypical neoplastic, often pleomorphic cells that invade other tissues. Malignant neoplasms often metastasize to distant anatomic sites and may recur after excision. The most common malignant neoplasms are carcinomas (adenocarcinomas or squamous cell carcinomas), Hodgkin and non-Hodgkin lymphomas, leukemias, melanomas, and sarcomas.
Reactome: R-HSA-8854324
PDB structures: 7dl2
EMDB maps: EMD-30708, EMD-30709, EMD-30711, EMD-30710
Evidence: physical interaction evidence used in manual assertion (ECO:0000353); intact:EBI-34611781
References: PMID 33436626, PMID 24714658, PMID 22795129